Pathway figure: Proposed biosynthetic pathway for oleuropein in Oleaceae
Paper: Oleuropein in Olive and its Pharmacological Effects. Syed Haris Omar. Sci Pharm. 2010 Apr-Jun;78(2):133-154. PMC3002804, Fig. 3
